Biomass and maintenance functions in Streptomyces albus J1074
Subsystem of Salb-GEM, a genome-scale metabolic model of Streptomyces albus J1074. It holds 1 reaction.
The model file names no subsystems; reactions are grouped by the subsystem or pathway that their identifiers have in BiGG, VMH, KEGG or MetaCyc, so a group may be only a fragment of its pathway.

1. ATP maintenance requirement (ATPM), EC 3.6.1.15, 3.6.1.3, 3.6.1.5
   ATP + H2O -> ADP + H+ + Phosphate  (cytoplasm)
   Note: Pseudoreactions added to test for growth in draft model